MTF2 (metal response element binding transcription factor 2)
Signalling relations curated in SPIKE. Organism: Homo sapiens.

Interacts with: GPRASP1 (IP) [PMID 16169070]; SMAD3 (IP) [PMID 15231748, 16189514]; VOPP1 (Y2H) [PMID 16169070]; PRKD2 (Y2H) [PMID 15231748]